Sulfur metabolism in Kluyveromyces lactis NRRL Y-1140
Subsystem of OptFlux repository model iOD907, a genome-scale metabolic model of Kluyveromyces lactis NRRL Y-1140. It holds 4 reactions and 5 genes.

1. R02021 C3 (Thioredoxin+3'-Phosphoadenylylsulfate<=>Thioredoxindisulfide+Sulfite+Adenosine3',5'-bisphosphate) (01745), EC 1.8.4.8
   C00342 Thioredoxin + C00053_3'-Phosphoadenylyl sulfate_C10H15N5O13P2S <=> C00094 Sulfite + C00054_Adenosine 3',5'-bisphosphate_C10H15N5O10P2 + C00343_Thioredoxin disulfide_C10H12N4O4S2R4  (cytoplasmic)
   Genes: MET16_KLULA_KLLA0B10692g

2. R00858 C3 (Sulfite+3NADPH+3H+=>Hydrogensulfide+3NADP++3H2O) (00292), EC 1.8.1.2
   3 C00005 NADPH + 3 C00080 H+ + C00094 Sulfite => 3 C00001 H2O + 3 C00006 NADP+ + C00283_Hydrogen sulfide_H2S  (cytoplasmic)
   Genes: MET10_KLULA_KLLA0D15983g and MET5_KLULA_KLLA0B03938g

3. R01285 C3 (Cystathionine+H2O<=>L-Homocysteine+NH3+Pyruvate) (00611), EC 4.4.1.8
   C00001 H2O + C00542 Cystathionine <=> C00155 L-Homocysteine + C00014 NH3 + C00022 Pyruvate  (cytoplasmic)
   Genes: STR3_KLULA_KLLA0C17028g

4. R00508 C3 (3'-Phosphoadenylylsulfate+H2O=>Adenylylsulfate+Orthophosphate) (01037), EC 3.1.3.7
   C00001 H2O + C00053_3'-Phosphoadenylyl sulfate_C10H15N5O13P2S => C00009 Orthophosphate + C00224_Adenylyl sulfate_C10H14N5O10PS  (cytoplasmic)
   Genes: HAL2_KLULA_KLLA0F24728g